Mercury
Leucopleurus acutus, Comparative Toxicogenomics Database, MeSH D008628

Mercury binds to protein:
- MT1, MT2 (PMID 11912049)
